arsenous acid (Homo sapiens): relations recorded in HumanCyc
The pairs below are inferred automatically from reactions and complexes. Any citations are for those, not for the pair itself.

arsenous acid is used to produce arsenite(1-).
arsenous acid reacts with polysulfur.